# Cg2544 regulon

Organism: Corynebacterium efficiens YS-314
Source: RegPrecise 3
Regulator type: Transcription factor
Regulation mode: repressor
Size: 8 genes in 2 operons
Method: comparative genomics reconstruction; positions are relative to the first gene's start codon

Regulated operons:
Operon cg2544-cg2549-cg2550-cg2551-cg2552
  Site: CAGTAACATGTTAGTC at 56 (score 6)
  cg2544 (CE2223): Predicted transcriptional regulator, GntR family
  cg2549 (CE2224): Predicted ABC transporter, substrate-binding protein
  cg2550 (CE2225): Predicted ABC transporter, permease protein 1
  cg2551 (CE2226): Predicted ABC transporter, permease protein 2
  cg2552 (CE2227): Predicted ABC transporter, ATP-binding protein
Operon cg2543-cg2542-cg2541
  Site: GACTAACATGTTACTG at -89 (score 6)
  cg2543 (CE2222): Putative oxidoreductase
  cg2542 (CE2221): Putative permease
  cg2541 (CE2220): Conserved hypothetical protein

Regulator family: GntR/Others
Regulator locus tag: CE2223
Regulog: Cg2544 - Corynebacteriaceae
